Reaction: Coreopsin (MNXM16409) + a reduced two electron carrier (MNXM36) + O2 (MNXM735438) = Sulfurein (MNXM21923) + Acceptor (MNXM8975) + 2 H2O (WATER)
Not balanced or not checked.
Compounds:
- Coreopsin (MNXM16409; chebi:196639), C21H22O10, charge 0, SMILES O=C(/C=C/C1=CC(O)=C(O)C=C1)C1=C(O)C=C(O[C@@H]2O[C@H](CO)[C@@H](O)[C@H](O)[C@H]2O)C=C1
- a reduced two electron carrier (MNXM36; metacycM:Donor-H2), H4*, charge 0, SMILES [H][*]([H])([H])[H]
- O2 (MNXM735438; chebi:15379), O2, charge 0, SMILES O=O
- Sulfurein (MNXM21923; chebi:191902), C21H20O10, charge 0, SMILES O=C1C2=CC=C(O[C@@H]3O[C@H](CO)[C@@H](O)[C@H](O)[C@H]3O)C=C2O/C1=C\C1=CC(O)=C(O)C=C1
- Acceptor (MNXM8975; keggC:C00028)
- H2O (WATER; mnx:WATER), H2O, charge 0, SMILES [H]O[H]

The same reaction in each source database:
- MetaCyc: butein 4'-beta-D-glucoside + dioxygen + a reduced two electron carrier => sulfuretin 6-glucoside + 2 H2O + an oxidized electron carrier
- ModelSEED: O2 + butein 4'-glucoside + Donor-H2 = 2 H2O + Acceptor + sulfuretin 6-glucoside

Names: aureusidin synthase
EC numbers: 1.21.3.6 (aureusidin synthase)
Source identifiers: MetaCyc RXN-8008, ModelSEED rxn44812
MetaNetX MNXR122106
